Pathway: beta-carotene biosynthesis
Organism: Mycosarcoma maydis (Corn smut fungus) (Ustilago maydis)

Class: Carotenoid biosynthesis

Member: Bifunctional lycopene cyclase/phytoene synthase, gene UMAG_06287, UniProt Q4P0S6, EC 5.5.1.19, 2.5.1.32
  all-trans-lycopene = gamma-carotene [RHEA:32219]
  gamma-carotene = all-trans-beta-carotene [RHEA:32239]
  2 (2E,6E,10E)-geranylgeranyl diphosphate => 15-cis-phytoene + 2 diphosphate [RHEA:34475]
  2 (2E,6E,10E)-geranylgeranyl diphosphate => (1R,2R,3R)-prephytoene diphosphate + diphosphate [RHEA:22296]
  (1R,2R,3R)-prephytoene diphosphate => 15-cis-phytoene + diphosphate [RHEA:34479]
  Location: Membrane; Multi-pass membrane protein
  Function: Bifunctional enzyme that catalyzes the reactions from geranylgeranyl diphosphate to phytoene (phytoene synthase) and lycopene to beta-carotene via the intermediate gamma-carotene (lycopene cyclase).
  Evidence for the pathway: by similarity
